(E)-Cinnamate (cpd00333) in ModelSEED biochemistry

formula C9H7O2, charge -1, mass 147.0; SMILES O=C([O-])/C=C/c1ccccc1; InChIKey WBYWAXJHAXSJNI-VOTSOKGWSA-M

Synonyms: (2E)-3-phenylprop-2-enoate; (E)-3-phenyl-2-prop -2-enoate; (E)-3-phenyl-2-prop -2-enoic acid; 3-phenyl-2-propenoic acid; trans-cinnamate; trans-cinnamic acid; Benzeneacrylic acid; Cinnamic acid

KEGG C00423, C10438; MetaCyc CPD-674; ChEBI 15669; BiGG cinnm

Formed in:
- L-Phenylalanine <=> NH3 + (E)-Cinnamate (rxn00495, EC 4.3.1.24, 4.3.1.25)
- Cocaine => (E)-Cinnamate (rxn04576)
- PLCT + (E)-Cinnamoyl-CoA <=> H+ + (E)-Cinnamate + (R)-Phenyllactyl-CoA (rxn07603, EC 2.8.3.17)
- (-)-Sedamine => (E)-Cinnamate + Piperideine (rxn12072)
- CoA + Lobelanine => (E)-Cinnamate + Benzoyl-CoA + Piperideine (rxn12073)
- Cinnamoyl-CoA + (R)-phenyllactate <=> (E)-Cinnamate + (R)-Phenyllactyl-CoA (rxn17738, EC 2.8.3.17)
- H2O + O2 + Cinnamaldehyde => H2O2 + H+ + (E)-Cinnamate (rxn19192, EC 1.2.3.9)
- (E)-Cinnamate [inside] <=> (E)-Cinnamate [outside] (rxn29194)
- Cinnamoyl-CoA => CoA + (E)-Cinnamate (rxn30798)
- O2 + Cinnamaldehyde => H2O2 + (E)-Cinnamate (rxn30943)
- H2O + Cinnamoyl-CoA => CoA + H+ + (E)-Cinnamate (rxn32519, EC 6.2.1.-)
- Cinnamoyl-CoA + PLCT <=> (E)-Cinnamate + (R)-Phenyllactyl-CoA (rxn39862)
- Phenylpropanoate + ETF-Oxidized <=> (E)-Cinnamate + ETF-Reduced (rxn40746, EC 1.3.8.M4)
- H+ + Phenylpropanoate + oxidized [electron-transfer flavoprotein] <=> (E)-Cinnamate + Reduced electron-transferring flavoprotein (rxn54775)
Consumed in:
- 2 H2O + NAD + (E)-Cinnamate => NADH + Acetate + 2 H+ + Benzoate (rxn01039)
- NADH + H+ + (E)-Cinnamate => NAD + Phenylpropanoate (rxn01610, EC 1.3.1.31)
- NADPH + O2 + H+ + (E)-Cinnamate => H2O + NADP + 4-Coumarate (rxn01611, EC 1.14.13.11)
- NADPH + O2 + H+ + (E)-Cinnamate => H2O + NADP + trans-2-Hydroxycinnamate (rxn01612, EC 1.14.13.14)
- ATP + CoA + (E)-Cinnamate <=> PPi + AMP + Cinnamoyl-CoA (rxn01613, EC 6.2.1.-, 6.2.1.12)
- UDP-glucose + (E)-Cinnamate <=> UDP + trans-Cinnamoyl beta-D-glucoside (rxn01614, EC 2.4.1.177)
- H2O + (E)-Cinnamate <=> Tropate (rxn04575)
- (E)-Cinnamate => 3-Coumaric acid (rxn04596)
- NADH + O2 + H+ + (E)-Cinnamate => NAD + cis-3-(3-Carboxyethenyl)-3,5-cyclohexadiene-1,2-diol (rxn04598, EC 1.14.12.19)
- NADPH + O2 + H+ + (E)-Cinnamate <=> H2O + NADP + 2-Coumarate (rxn04970)
- (E)-Cinnamate + UDP-GLUCOSE <=> UDP + trans-Cinnamoyl beta-D-glucoside (rxn19310, EC 2.4.1.177)
- H2O + (E)-Cinnamate <=> 3-hydroxy-3-phenyl propionic acid (rxn21593)
- S-Adenosyl-L-methionine + (E)-Cinnamate <=> S-Adenosyl-homocysteine + Methyl cinnamate (rxn24197)
- H+ + (E)-Cinnamate => CO2 + Styrene (rxn24574, EC 4.1.1.-)
- NADPH + O2 + (E)-Cinnamate => NADP + trans-2-Hydroxycinnamate (rxn31092)
- NADPH + O2 + (E)-Cinnamate => NADP + 4-Coumarate (rxn31093)
- NH3 + (E)-Cinnamate <=> L-beta-Phenylalanine (rxn44254)
- O2 + (E)-Cinnamate + Reduced flavin <=> H2O + H+ + 4-Coumarate + Flavin (rxn47970, EC 1.14.14.91)
- O2 + (E)-Cinnamate + reduced [NADPH--hemoprotein reductase] <=> H2O + H+ + 4-Coumarate + oxidized [NADPH--hemoprotein reductase] (rxn48631)
- ATP + NADPH + H+ + (E)-Cinnamate <=> NADP + PPi + AMP + Cinnamaldehyde (rxn56615)